Blasticidin S (cpd01375) in ModelSEED biochemistry

formula C17H27N8O5, charge 1, mass 423.0; SMILES CN(CC[C@H]([NH3+])CC(=O)N[C@H]1C=C[C@H](n2ccc(N)nc2=O)O[C@@H]1C(=O)[O-])C(N)=[NH2+]; InChIKey CXNPLSGKWMLZPZ-ZNIXKSQXSA-O

Synonyms: 4-amino-1-(4-{[(3S)-3-ammonio-5-{[ammonio(imino)methyl](methyl)amino}pentanoyl]amino}-2,3,4-trideoxy-beta-D-erythro-hex-2-enopyranosyluronosyl)pyrimidin-2(1H)-one; blasticidin-S

KEGG C02010; MetaCyc BLASTICIDIN-S; ChEBI 57289

Formed in:
- H2O + L-leucyl-blasticidin S <=> L-Leucine + Blasticidin S (rxn45595)
Consumed in:
- H2O + H+ + Blasticidin S => NH3 + Deaminohydroxyblasticidin S (rxn02694, EC 3.5.4.23)
- H2O + H+ + Blasticidin S => NH3 (rxn47111, EC 3.5.4.23)
- Acetyl-CoA + Blasticidin S <=> CoA + H+ + N-acetylblasticidin S (rxn47463)